Organism: Homo sapiens

Ligands in cell-cell communication lists:
1. Calcium: listed by MetaLinksDB; metabolite binding; score 800
2. Glycerol: listed by MetaLinksDB; metabolite binding; score 800
3. Glycine: listed by MetaLinksDB; metabolite binding; score 445

Receptor: PTPRN
Protein name: Receptor-type tyrosine-protein phosphatase-like N